TAS2R40 (taste receptor, type 2, member 40)
Signalling relations curated in SPIKE. Organism: Homo sapiens.

- Member of: TASTE2 (family)